A mathematical model (Homo sapiens)

Compartments: Cytoplasm (size 1); ER (size 0.185); PM (size 1)

Species
- Ca_Cyt [Cytoplasm]: initial 0; CHEBI:29108; KEGG C00076
- Ca_ER [ER]: initial 0; CHEBI:29108; KEGG C00076
- IP3_Cyt [Cytoplasm]: initial 0; CHEBI:16595; KEGG C01245
- O_o [PM]: initial 0
- Oc [PM]: initial 0
- Orai1 [PM]: initial 0.001; UniProt Q96D31 ORAI1
- S2 [ER]: initial 0.54; UniProt Q13586 STIM1
- S2a [ER]: initial 0.06; UniProt Q13586 STIM1
- S4 [ER]: initial 0; UniProt Q13586 STIM1

Reactions
1. ER_Channel: Ca_ER [ER] => Ca_Cyt [Cytoplasm]
   modifier: IP3_Cyt [Cytoplasm]
   rate = Cytoplasm * (L + P_IP3R * IP3_Cyt^3 * Ca_Cyt^3 * h^3 / ((IP3_Cyt + Ki)^3 * (Ca_Cyt + Ka)^3)) * (Ca_ER - Ca_Cyt)
   GO:0048763
2. PLC: (nothing) => IP3_Cyt [Cytoplasm]
   modifier: Ca_Cyt [Cytoplasm] (raises the rate)
   rate = Cytoplasm * V_PLC * Ca_Cyt^2 / (K_PLC^2 + Ca_Cyt^2)
   GO:0050429
3. PMCA: Ca_Cyt [Cytoplasm] => (nothing)
   rate = Cytoplasm * V_PMCA * Ca_Cyt^q / (K_PMCA^q + Ca_Cyt^q)
   GO:0005388
4. PM_Channel: (nothing) => Ca_Cyt [Cytoplasm]
   modifier: O_o [PM] (raises the rate)
   rate = Cytoplasm * (k_soc * O_o + V_PMleak) * (Ca_ec - Ca_Cyt)
   GO:0051928
5. SERCA: Ca_Cyt [Cytoplasm] => Ca_ER [ER]
   rate = Cytoplasm * V_SERCA * Ca_Cyt^p / (K_SERCA^p + Ca_Cyt^p)
   GO:0005388
6. act_apoSTIM1_deg: S2a [ER] => (nothing)
   rate = ER * k_i * S2a
7. act_apoSTIM1_syn: (nothing) => S2a [ER]
   modifier: S2 [ER] (raises the rate)
   rate = ER * k_a * S2
   GO:0032237
8. apoSTIM1_oligo_deg: S4 [ER] => (nothing)
   rate = ER * kd_oligo * S4
9. apoSTIM1_oligo_syn: (nothing) => S4 [ER]
   modifier: S2 [ER] (raises the rate)
   rate = ER * Vs4 * S2^2 / (S2^2 + K2^2)
10. close_CRAC_prod: (nothing) => Oc [PM]
   modifier: Orai1 [PM] (raises the rate)
   rate = PM * Vcp * Orai1^n_hill / (Kc^n_hill + Orai1^n_hill)
11. closed_CRAC_channel_deg: Oc [PM] => (nothing)
   rate = PM * kdc * Oc
12. deg: IP3_Cyt [Cytoplasm] => (nothing)
   modifier: Ca_Cyt [Cytoplasm] (raises the rate)
   rate = Cytoplasm * kdeg * Ca_Cyt^2 / (K_deg^2 + Ca_Cyt^2) * IP3_Cyt
13. open_CRAC_channel_deg: O_o [PM] => (nothing)
   rate = PM * kdo * O_o
14. open_CRAC_channel_prod: Oc [PM] => O_o [PM]
   modifier: S2a [ER] (raises the rate)
   rate = PM * kop * S2a^l_hill * Oc / (Ko^l_hill + S2a^l_hill)
15. open_to_closed: O_o [PM] => Oc [PM]
   rate = PM * kod * O_o

Rules and equations
- d(h)/dt = A * (Kd - (Ca_Cyt + Kd) * h)
- Orai1 = Orai1_t - (r_hill * Oc + r_hill * O_o)
- S2 = K1^2 / (Ca_ER^2 + K1^2) * (St - S2a)

Parameters
A = 0.5 uM 1 s 1; Ca_ec = 1500 uM; K1 = 5 uM; K2 = 0.14 uM; K_PLC = 0.12 uM; K_PMCA = 0.45 uM; K_SERCA = 0.15 uM; K_deg = 0.1 uM; Ka = 0.4 uM; Kc = 2e-05 uM; Kd = 0.4 uM; Ki = 1 uM
Ko = 0.2 uM; L = 0.00093 s 1; Orai1_t = 0.001 uM; P_IP3R = 66.6 s 1; St = 0.6 uM; V_PLC = 0.5 uM s 1; V_PMCA = 1 uM s 1; V_PMleak = 5e-07 s 1; V_SERCA = 1 uM s 1; Vcp = 0.00018 uM s 1; Vs4 = 0.25 uM s 1; h = 0
k_a = 4 s 1; k_i = 6 s 1; k_soc = 2.3 uM 1 s 1; kd_oligo = 0.8 s 1; kdc = 0.5 s 1; kdeg = 0.5 s 1; kdo = 0.6 s 1; kod = 1 s 1; kop = 0.5 s 1; l_hill = 1; n_hill = 3; p = 2
q = 2; r_hill = 4

This is chen3 (SBML model, repository ICB-DCM/solverstudy).

Organism: Homo sapiens